Organism: Zea mays (Maize)

Sub-pathway: L-threonine from L-aspartate
Step 1 of 5: Bifunctional aspartokinase/homoserine dehydrogenase 1, chloroplastic, gene AKHSDH1, UniProt P49079, EC 2.7.2.4, 1.1.1.3
  L-aspartate 4-semialdehyde + NADPH + H(+) => L-homoserine + NADP(+) [RHEA:15761]
  L-aspartate 4-semialdehyde + NADH + H(+) => L-homoserine + NAD(+) [RHEA:15757]
  L-aspartate + ATP => 4-phospho-L-aspartate + ADP [RHEA:23776]
  Cofactors: a metal cation
  Location: Plastid, chloroplast
  Function: Bifunctional aspartate kinase and homoserine dehydrogenase that catalyzes the first and the third steps toward the synthesis of lysine, methionine and threonine from aspartate.
  Evidence for the pathway: by similarity
Step 1 of 5: Bifunctional aspartokinase/homoserine dehydrogenase 2, chloroplastic, gene AKHSDH2, UniProt P49080, EC 2.7.2.4, 1.1.1.3
  L-aspartate 4-semialdehyde + NADPH + H(+) => L-homoserine + NADP(+) [RHEA:15761]
  L-aspartate 4-semialdehyde + NADH + H(+) => L-homoserine + NAD(+) [RHEA:15757]
  L-aspartate + ATP => 4-phospho-L-aspartate + ADP [RHEA:23776]
  Cofactors: a metal cation
  Location: Plastid, chloroplast
  Evidence for the pathway: by similarity
Step 3 of 5: Bifunctional aspartokinase/homoserine dehydrogenase 1, chloroplastic, gene AKHSDH1, UniProt P49079, EC 2.7.2.4, 1.1.1.3
  L-aspartate 4-semialdehyde + NADPH + H(+) => L-homoserine + NADP(+) [RHEA:15761]
  L-aspartate 4-semialdehyde + NADH + H(+) => L-homoserine + NAD(+) [RHEA:15757]
  L-aspartate + ATP => 4-phospho-L-aspartate + ADP [RHEA:23776]
  Cofactors: a metal cation
  Location: Plastid, chloroplast
  Evidence for the pathway: by similarity
Step 3 of 5: Bifunctional aspartokinase/homoserine dehydrogenase 2, chloroplastic, gene AKHSDH2, UniProt P49080, EC 2.7.2.4, 1.1.1.3
  L-aspartate 4-semialdehyde + NADPH + H(+) => L-homoserine + NADP(+) [RHEA:15761]
  L-aspartate 4-semialdehyde + NADH + H(+) => L-homoserine + NAD(+) [RHEA:15757]
  L-aspartate + ATP => 4-phospho-L-aspartate + ADP [RHEA:23776]
  Cofactors: a metal cation
  Location: Plastid, chloroplast
  Evidence for the pathway: by similarity

Pathway: L-threonine biosynthesis (amino-acid biosynthesis) in Zea mays (Maize).
